12-ethyl-8-propylbacteriochlorophyllide c (cpd35471) in ModelSEED biochemistry

formula C36H39MgN4O4, charge -1, mass 615.026; SMILES CCCC1=C(C)C2=Cc3c([C@@H](C)O)c(C)c4[n]3[Mg]35<-[N]2=C1C=c1c(CC)c2c([n]13)=C(CC2=O)C1=[N]->5C(=C4C)[C@@H](C)[C@@H]1CCC(=O)[O-]

MetaCyc CPD-18861

Formed in:
- S-Adenosyl-L-methionine + 12-ethyl-8-propylbacteriochlorophyllide d <=> S-Adenosyl-homocysteine + H+ + 12-ethyl-8-propylbacteriochlorophyllide c (rxn46949)
Consumed in:
- H2O + S-Adenosyl-L-methionine + 12-ethyl-8-propylbacteriochlorophyllide c <=> L-Methionine + H+ + 5'-Deoxyadenosine + 12-ethyl-71-hydroxy-8-propylbacteriochlorophyllide c (rxn46222)
- H+ + Farnesyldiphosphate + 12-ethyl-8-propylbacteriochlorophyllide c <=> PPi + 12-ethyl-8-propylbacteriochlorophyll c (rxn46300)
- H2O + 2 S-Adenosyl-L-methionine + 12-ethyl-8-propylbacteriochlorophyllide c <=> 2 L-Methionine + 2 H+ + 2 5'-Deoxyadenosine + 12-ethyl-8-propylbacteriochlorophyllide e (rxn46740)